LINC00348 (Homo sapiens): relations recorded in Comparative Toxicogenomics Database

LINC00348 is affected by N-Nitrosopyrrolidine [PMID 32234424]; benzo[a]pyrene [PMID 30157460, 32234424].